Organism: Homo sapiens
Source: PhosphoSitePlus regulatory sites

Modified sites with a known effect (5):
- S248 phosphorylation: SSDYLLEsAKMFNYA | domain TRAM_LAG1_CLN8 | process: carcinogenesis, inhibited; signaling pathway regulation | note: LASS2 S248A  mutant inhibits ?-catenin ubiquitination and degradation and  inhibits Wnt/?-catenin signaling pathway | PMID 33852174
- S341 phosphorylation: KLVEDERsDREETES | function: enzymatic activity, induced | PMID 26887952
- T346 phosphorylation: ERSDREEtESSEGEE | function: enzymatic activity, induced | PMID 26887952
- S348 phosphorylation: SDREETEsSEGEEAA | function: enzymatic activity, induced | PMID 26887952
- S349 phosphorylation: DREETESsEGEEAAA | function: enzymatic activity, induced | PMID 26887952

Protein: CERS2 (ceramide synthase 2)
Protein type: DNA-binding; Membrane protein, integral; Membrane protein, multi-pass; Transferase
UniProt: Q96G23
